Relations of Homo sapiens NPM3 in Comparative Toxicogenomics Database, through Pathway Commons
Pathway Commons computed the links between genes from records about chemicals. Many just mean that two genes share a chemical or a treatment in the cited papers.

NPM3 has its expression controlled by FGF2 [PMID 37664457].
NPM3 has its state changed by AQP7 [PMID 11972053, 32406909]; AQP9 [PMID 11972053, 19341753, 32406909]; AS3MT [PMID 28537708, 32406909]; CTSL [PMID 23968587, 32406909]; GSTO1 [PMID 16930657, 32406909]; OGA; PNP [PMID 12928150, 19248796, 32406909]; SLCO1B1 [PMID 16479312, 32406909].
NPM3 is affected by 2,3,7,8-tetrachlorodibenzodioxine [PMID 20106945]; 5-fluorouracil [PMID 16510598]; CGP 52608 [PMID 28238834]; acrolein [PMID 32699268]; all-trans-retinoic acid [PMID 33167477]; alpha-pinene [PMID 32699268]; aminoglutethimide [PMID 26102013]; arsenite(3-) [PMID 32406909]; benzo[a]pyrene [PMID 27901495, 32234424]; benzo[a]pyrene diol epoxide I [PMID 20382639]; bisphenol A [PMID 25181051, 29275510, 30816183, 32528016, 34947998, 37567409]; butanal [PMID 26079696]; coumestrol [PMID 19167446]; cyclosporin A [PMID 20106945]; enzyme inhibitor [PMID 23301498]; isobutanol [PMID 29432896]; ivermectin [PMID 32959892]; methyl methanesulfonate [PMID 23649840]; nickel atom [PMID 25583101]; ozone [PMID 32699268]; pentanal [PMID 26079696]; quercetin [PMID 35688186]; ribonucleotide; rotenone [PMID 29955902]; silicon dioxide [PMID 25895662].
NPM3 is affected by temozolomide [PMID 31758290]; valproic acid [PMID 29154799]; volatile organic compound [PMID 32699268]; vorinostat [PMID 27188386].
NPM3 is in a complex with G3BP1; RORA.